MNXR99735: Fucosyltransferase 3 (galactoside 3(4)-L-fucosyltransferase, Lewis blood group included) 1

Reaction: GDP + IV3-a-Neu5Ac,III4-a-Fuc-Lc4Cer = GDP-L-fucose + (Gal)3 (Glc)1 (GlcNAc)1 (Cer)1
Not balanced or not checked.

The same reaction in each source database:
- BiGG FUT32g (Fucosyltransferase 3 (galactoside 3(4)-L-fucosyltransferase, Lewis blood group included) 1): GDP C10H12N5O11P2 + H+ + IV3-a-Neu5Ac,III4-a-Fuc-Lc4Cer = GDP-L-fucose + (Gal)3 (Glc)1 (GlcNAc)1 (Cer)1
